One subsystem of OptFlux repository model iAbaylyiV4, a genome-scale metabolic model of Acinetobacter baylyi ADP1: 1 reaction and 1 gene.
The model file names no subsystems; reactions are grouped by the subsystem or pathway that their identifiers have in BiGG, VMH, KEGG or MetaCyc, so a group may be only a fragment of its pathway.

1. deoxyadenosine deaminase
   h2o + deoxyadenosine -> nh4+ + deoxyinosine  (cytosol)
   Genes: ACIAD_RS05730 [ACIAD1245]

Subsystem: purine deoxyribonucleosides degradation I